hypothetical protein (PA4009)

Organism: Pseudomonas aeruginosa PAO1
Location: Cytoplasmic
General function: methylation
Specific function: methyltransferase activity